hsa-miR-135b-5p
Organism: Homo sapiens
Identifier: MIMAT0000758

Regulation collected from pathway and interaction resources:
FOXM1 (Forkhead box protein M1) induces transcription of hsa-miR-135b-5p [TransmiR; PMID 21888875]
HSF1 (Heat shock factor protein 1) induces transcription of hsa-miR-135b-5p [TransmiR; PMID 25537516]
JUN (Transcription factor Jun) induces transcription of hsa-miR-135b-5p [TransmiR; PMID 24631529]
JUNB (Transcription factor JunB) induces transcription of hsa-miR-135b-5p [TransmiR; PMID 24631529]
PAX6 (Paired box protein Pax-6) induces transcription of hsa-miR-135b-5p [TransmiR; PMID 24802670]
SOX2 (Transcription factor SOX-2) induces transcription of hsa-miR-135b-5p [TransmiR; PMID 25156079]
STAT3 (Signal transducer and activator of transcription 3) induces transcription of hsa-miR-135b-5p [TransmiR; PMID 22042699]